Curated chemical-gene interactions, Comparative Toxicogenomics Database
Organism: Ambystoma maculatum

The compound results in increased expression of protein:
- TP53, TP73 (PMID 11517458)

Compound: Reactive Oxygen Species (MeSH D017382)
